Organism: Wolinella succinogenes (strain ATCC 29543 / DSM 1740 / CCUG 13145 / JCM 31913 / LMG 7466 / NCTC 11488 / FDC 602W) (Vibrio succinogenes)

Sub-pathway: biotin from 7,8-diaminononanoate
Step 1 of 2: ATP-dependent dethiobiotin synthetase BioD, gene bioD (WS0335), UniProt Q7MAC6, EC 6.3.3.3
  (7R,8S)-7,8-diammoniononanoate + CO2 + ATP = (4R,5S)-dethiobiotin + ADP + phosphate + 3 H(+) [RHEA:15805]
  Cofactors: Mg(2+)
  Location: Cytoplasm
  Function: Catalyzes a mechanistically unusual reaction, the ATP-dependent insertion of CO2 between the N7 and N8 nitrogen atoms of 7,8-diaminopelargonic acid (DAPA, also called 7,8-diammoniononanoate) to form a ureido ring.
  Evidence for the pathway: by sequence model
Step 2 of 2: Biotin synthase, gene bioB (WS1500), UniProt Q7M8P7, EC 2.8.1.6
  (4R,5S)-dethiobiotin + (sulfur carrier)-SH + 2 reduced [2Fe-2S]-[ferredoxin] + 2 S-adenosyl-L-methionine = (sulfur carrier)-H + biotin + 2 5'-deoxyadenosine + 2 L-methionine + 2 oxidized [2Fe-2S]-[ferredoxin] [RHEA:22060]
  Cofactors: [4Fe-4S] cluster, [2Fe-2S] cluster
  Function: Catalyzes the conversion of dethiobiotin (DTB) to biotin by the insertion of a sulfur atom into dethiobiotin via a radical-based mechanism.
  Evidence for the pathway: by sequence model

Pathway: biotin biosynthesis (cofactor biosynthesis) in Wolinella succinogenes (strain ATCC 29543 / DSM 1740 / CCUG 13145 / JCM 31913 / LMG 7466 / NCTC 11488 / FDC 602W) (Vibrio succinogenes).
